XBP1: innate immunity interactions
Curated in InnateDB. Organism: Homo sapiens.

- ATF6 physically associats with the XBP1 promoter (physical association; XBP1 DNA). chromatin immunoprecipitation assay, chondrocyte, articular cartilage, PMID 24269637
- ATF6 physically associats with the XBP1 promoter (physical association; XBP1 DNA). chromatin immunoprecipitation assay, chondrocyte, cartilage, PMID 24269637
- ATF6 physically associats with the XBP1 promoter (physical association; XBP1 DNA). electrophoretic mobility shift assay, chondrocyte, cartilage, PMID 24269637